Reaction: diphosphate + 4-iodobenzoyl-CoA + AMP = 4-iodobenzoate + ATP + CoA
Mass and charge balanced.
Compounds:
- diphosphate (MNXM11; chebi:33019), HO7P2, charge -3, SMILES [H]OP(=O)([O-])OP(=O)([O-])[O-]
- 4-iodobenzoyl-CoA (MNXM37573; chebi:188477), C28H35IN7O17P3S, charge -4, SMILES CC(C)(COP(=O)([O-])OP(=O)([O-])OC[C@H]1O[C@@H](N2C=NC3=C2N=CN=C3N)[C@H](O)[C@@H]1OP(=O)([O-])[O-])[C@@H](O)C(=O)NCCC(=O)NCCSC(=O)C1=CC=C(I)C=C1
- AMP (MNXM728294; chebi:456215), C10H12N5O7P, charge -2, SMILES NC1=NC=NC2=C1N=CN2[C@@H]1O[C@H](COP(=O)([O-])[O-])[C@@H](O)[C@H]1O
- 4-iodobenzoate (MNXM37572; chebi:188473), C7H4IO2, charge -1, SMILES O=C([O-])C1=CC=C(I)C=C1
- ATP (MNXM3; chebi:30616), C10H12N5O13P3, charge -4, SMILES NC1=NC=NC2=C1N=CN2[C@@H]1O[C@H](COP(=O)([O-])OP(=O)([O-])OP(=O)([O-])[O-])[C@@H](O)[C@H]1O
- CoA (MNXM727276; chebi:57287), C21H32N7O16P3S, charge -4, SMILES CC(C)(COP(=O)([O-])OP(=O)([O-])OC[C@H]1O[C@@H](N2C=NC3=C2N=CN=C3N)[C@H](O)[C@@H]1OP(=O)([O-])[O-])[C@@H](O)C(=O)NCCC(=O)NCCS

The same reaction in each source database:
- SABIO-RK: ATP + Coenzyme A + 4-Iodobenzoate = Diphosphate + AMP + 4-Iodobenzoyl-CoA

Names: 4-chlorobenzoate--CoA ligase
EC numbers: 6.2.1.33 (4-chlorobenzoate--CoA ligase)
Source identifiers: SABIO-RK 13286
MetaNetX MNXR131914
